Protein: Kif17 (kinesin family member 17)
Organism: Mus musculus
Source: PhosphoSitePlus regulatory sites
Protein type: Microtubule-binding; Motor
UniProt: Q99PW8

Modified sites with a known effect (1):
- S1029 phosphorylation: SKAKRKKsKNSFGGE | function: molecular association, regulation; intracellular localization; activity, inhibited | process: endocytosis, induced | protein binding: APBA1 (disrupted) | note: Phosphorylation disrupts KIF17 interaction with its cognate cargo. and reduces post-ER trafficking in neurons.; Promotes cell-autonomous disc shedding and phagocytosis of outer segments | PMID 18066053; 24931613; 30458707
